traf3 (ZFIN:ZDB-GENE-040801-257)
Organism: Danio rerio
Type: Gene Ontology causal activity model

Annotated activities:
- traf3 acts causally upstream of or within response to yeast [direct assay: PMID 23947337]